Pentose phosphate pathway in Kluyveromyces lactis NRRL Y-1140
Subsystem of OptFlux repository model iOD907, a genome-scale metabolic model of Kluyveromyces lactis NRRL Y-1140. It holds 6 reactions and 5 genes.

reaction | equation | compartment | EC | gene rule | PMID
R02035 C3 (D-Glucono-1,5-lactone6-phosphate+H2O=>6-Phospho-D-gluconate) | C01236_D-Glucono-1,5-lactone 6-phosphate_C6H11O9P + C00001 H2O → C00345 6-Phospho-D-gluconate | cytoplasmic | 3.1.1.31 | SOL1_KLULA_KLLA0C08415g | -
R01827 C3 (Sedoheptulose7-phosphate+D-Glyceraldehyde3-phosphate<=>D-Erythrose4-phosphate+beta-D-Fructose6-phosphate) | C00118_D-Glyceraldehyde 3-phosphate_C3H7O6P + C05382_Sedoheptulose 7-phosphate_C7H15O10P ⇌ C00279_D-Erythrose 4-phosphate_C4H9O7P + C05345_beta-D-Fructose 6-phosphate_C6H13O9P | cytoplasmic | 2.2.1.2 | TAL1_KLLA0A02607g | -
R01830 C3 (beta-D-Fructose6-phosphate+D-Glyceraldehyde3-phosphate<=>D-Erythrose4-phosphate+D-Xylulose5-phosphate) | C00118_D-Glyceraldehyde 3-phosphate_C3H7O6P + C05345_beta-D-Fructose 6-phosphate_C6H13O9P ⇌ C00279_D-Erythrose 4-phosphate_C4H9O7P + C00231_D-Xylulose 5-phosphate_C5H11O8P | cytoplasmic | 2.2.1.1 | TKL1_KLLA0B09152g | -
R01737 C3 (ATP+D-Gluconicacid=>ADP+6-Phospho-D-gluconate) | C00257_D-Gluconic acid_C6H12O7 + C00002 ATP → C00345 6-Phospho-D-gluconate + C00008 ADP | cytoplasmic | 2.7.1.12 | YDR248C_KLULA_KLLA0D12078g | -
R02750 C3 (2-Deoxy-D-ribose5-phosphate+ADP=>Deoxyribose+ATP) | C00673_2-Deoxy-D-ribose 5-phosphate_C5H11O7P + C00008 ADP → C00002 ATP + C01801 Deoxyribose | cytoplasmic | 2.7.1.15 | RBK1_KLULA_KLLA0C03498g | -
R01051 C3 (ATP+D-Ribose<=>ADP+D-Ribose5-phosphate) | C00002 ATP + C00121 D-Ribose ⇌ C00117_D-Ribose 5-phosphate_C5H11O8P + C00008 ADP | cytoplasmic | 2.7.1.15 | RBK1_KLULA_KLLA0C03498g | -

Genes: YDR248C_KLULA_KLLA0D12078g, RBK1_KLULA_KLLA0C03498g, SOL1_KLULA_KLLA0C08415g, TKL1_KLLA0B09152g, TAL1_KLLA0A02607g